Reactions and enzymes of one metabolic pathway
- indole-3-acetate beta-glucosyltransferase (EC 2.4.1.121) [Arabidopsis thaliana UGT75B1, UGT75B2]: UDP-glucose + (indol-3-yl)acetate = UDP + 1-O-(indol-3-yl)acetyl-beta-D-glucose
   note: natural substrates
   ids: KEGG R03094; MetaCyc 2.4.1.121-RXN; SABIO-RK 2934; BRENDA BR44150
Gene names in square brackets are Swiss-Prot proteins with that EC number.

Pathway: superpathway of indole-3-acetate conjugate biosynthesis (MetaCyc pathway; reactions matched in BKMS-react)